Modulation of Adult Leydig Cell Function Subsequent to Glucocorticoid Activation
Adverse outcome pathway 71, AOP-Wiki. Short name: Decreased Adult Testosterone 2

Events in order:
1. Molecular initiating event: Stimulation of adult Leydig cells via the Adrenal Corticosterone, Increased Glucocorticoid [molecular level]
2. Key event: Apoptosis of adult Leydig cells, Decreased testosterone by adult Leydig cells [cellular level]
3. Key event: Glucocorticoid Receptor mediated alterations in steriodogenic enzymes, Decreased testosterone by adult Leydig cells [cellular level]
4. Key event: Direct effects of Corticosterone on steroidogenesis, Decreased testosterone by adult Leydig cells [cellular level]
5. Adverse outcome: Decreased sperm quantity or quality in the adult, Decreased fertility [individual level]

Taxa (evidence): Rattus norvegicus (high), Homo sapiens (high)
Life stages: Adult, reproductively mature (high)
Sex: Male (high)